Type: protein
Organism: Homo sapiens

Curated causal relations that act on it:
1. CYCS (Cytochrome c) up-regulates the activity of [this protein] by binding.
  Evidence (PMID 15907471; Homo sapiens): Cytochrome c (Cyt c) is then released from the intermembrane space of the mitochondrion into the cytosol, where it binds to [this protein] (Apaf-1) in the presence of ATP/dATP to form the apoptosome.
  Evidence (PMID 9267021; Homo sapiens; Cytochrome C released from mitochondria): Once released from mitochondria, cytochrome c binds to Apaf-1, which may trigger the activation of caspase-3 in the presence of dATP.
  Evidence (PMID 15829969; Homo sapiens): During apoptosis, Apaf-1 binds to cytochrome c and in the presence of ATP/dATP forms an apoptosome, leading to the recruitment and activation of the initiator caspase, caspase-9.
  Evidence (PMID 16977332; Homo sapiens): Apaf-1 exists in an inactive conformation in cells and is activated through binding to cytochrome c and dATP.
2. APIP (Methylthioribulose-1-phosphate dehydratase) down-regulates [this protein] by binding.
  Evidence (PMID 15262985; Homo sapiens): Taken together, these results suggest that apip functions to inhibit muscle ischemic damage by binding to apaf-1 in the apaf-1/caspase-9 apoptosis pathway.
3. BCL2L1 (Bcl-2-like protein 1) down-regulates the activity of [this protein] by binding.
  Evidence (PMID 9539746; Homo sapiens): These experiments demonstrate that bcl-xl associates with caspase-9 and apaf-1, and show that bcl-xl inhibits the maturation of caspase-9 mediated by apaf-1.
4. HSP90AB1 (Heat shock protein HSP 90-beta) down-regulates [this protein] by binding.
  Evidence (PMID 10944114; Homo sapiens): The present studies demonstrate that heat shock protein 90 (hsp90) forms a cytosolic complex with apaf-1 and thereby inhibits the formation of the active complex.
5. HSPA1A (Heat shock 70 kDa protein 1A) down-regulates [this protein] by binding.
  Evidence (PMID 10934467; Homo sapiens): Here we show that the documented anti-apoptotic effect of the principal heat-shock protein, hsp70, is mediated through its direct association with the caspase-recruitment domain (card) of apaf-1 and through apoptosome formation

Regulated entity: APAF1
Identifier: O14727
Protein name: Apoptotic protease-activating factor 1